MIBiG BGC0000366: gobichelin A, gobichelin B

Organism: Streptomyces sp. NRRL F-4415 (NCBI taxon 1286194)
Biosynthetic class: NRPS, Type I
Locus: KC215181.1
Annotation: completeness unknown, quality questionable.

Compounds
gobichelin A: C30H41N9O9, 671.3027 Da; SMILES C1C[C@@H](C(=O)N(C1)O)NC(=O)[C@H](CO)NC(=O)[C@@H](CCCCN)NC(=O)[C@H](CC2=CN=CN2)NC(=O)[C@@H]3COC(=N3)C4=CC=CC=C4O; bioactivity: Other (tested, not observed); structure evidence: MS/MS [doi:10.1039/C2MD20232H]; Other (isotope labeling) [doi:10.1039/C2MD20232H]; database ids npatlas:NPA014123
gobichelin B: C30H43N9O10, 689.3133 Da; SMILES C1C[C@@H](C(=O)N(C1)O)NC(=O)[C@H](CO)NC(=O)[C@@H](CCCCN)NC(=O)[C@H](CC2=CN=CN2)NC(=O)[C@H](CO)NC(=O)C3=CC=CC=C3O; bioactivity: Cytotoxicity; structure evidence: MS/MS [doi:10.1039/C2MD20232H]; database ids npatlas:NPA020350, npatlas:NPA014123

Genes, in cluster order
gobA (AGE11883.1; 207 aa, + strand): TetR transcriptional regulator. predicted role: regulatory
gobB (AGE11884.1; 276 aa, - strand): NH3 dependent NAD+ synthase
gobC (AGE11885.1; 217 aa, - strand): hypothetical protein
gobD (AGE11886.1; 155 aa, - strand): acetyltransferase
gobE (AGE11887.1; 218 aa, + strand): isochorismatase. predicted role: biosynthetic, additional
gobF (AGE11888.1; 98 aa, + strand): hypothetical protein
gobG (AGE11889.1; 200 aa, + strand): amidinotransferase
gobH (AGE11890.1; 489 aa, - strand): salicylate synthase
gobJ (AGE11891.1; 1235 aa, - strand): nonribosomal peptide synthetase. predicted role: biosynthetic; domain order PP-binding - Heterocyclization - AMP-binding - PCP
gobK (AGE11892.1; 577 aa, + strand): 2,3-dihydroxybenzoate-AMP ligase. predicted role: biosynthetic, additional; domain order AMP-binding
gobL (AGE11893.1; 80 aa, + strand): MbtH. predicted role: biosynthetic, additional
gobM (AGE11894.1; 353 aa, - strand): iron siderophore uptake ABC system. predicted role: transport
gobN (AGE11895.1; 278 aa, - strand): ABC transporter. predicted role: transport
gobO (AGE11896.1; 361 aa, - strand): ABC transporter. predicted role: transport
gobP (AGE11897.1; 353 aa, + strand): iron siderophore transporter. predicted role: transport
gobR (AGE11898.1; 2582 aa, + strand): nonribosomal peptide synthetase. predicted role: biosynthetic; domain order Condensation_LCL - AMP-binding - PCP - Condensation_LCL - AMP-binding - PCP - Epimerization - TIGR01720 - NRPS-COM_Cterm
gobS (AGE11899.1; 2348 aa, + strand): nonribosomal peptide synthetase. predicted role: biosynthetic; domain order NRPS-COM_Nterm - Cglyc - AMP-binding - PCP - Condensation_LCL - AMP-binding - PCP - Thioesterase
gobT (AGE11900.1; 475 aa, - strand): L-ornithine 5-monooxygenase. predicted role: biosynthetic; domains Orn_monoox, Pyr_redox_2

Assembly line
Modules named Unk have no recorded position, so they may be out of order or listed twice.
Module Unk01 on gobJ (NRPS type1): adenylation selecting serine [Structure-based inference; Radio labelling]. inactive
Module Unk02 on gobK (NRPS type1): adenylation selecting salicylic acid [Structure-based inference [PMID 23336063]]. inactive
Module Unk03 on gobR (NRPS type1): adenylation selecting histidine [Structure-based inference; Radio labelling]. inactive
Module Unk04 on gobR (NRPS type1): adenylation selecting lysine [Structure-based inference [PMID 23336063]]. inactive
Module Unk05 on gobS (NRPS type1): adenylation selecting serine [Structure-based inference [PMID 23336063]]. inactive
Module Unk06 on gobS (NRPS type1): adenylation selecting N5-hydroxyornithine [Structure-based inference; Homology]. inactive

References: PMID 23336063, doi:10.1039/C2MD20232H